Methanol degradation in Bacillus methanolicus

Class: One-carbon metabolism

Sub-pathway: formaldehyde from methanol
Step 1 of 1: NAD-dependent methanol dehydrogenase, gene mdh, UniProt P31005, EC 1.1.1.244
  methanol + NAD(+) = formaldehyde + NADH + H(+) [RHEA:19401] PMID:12089158, PMID:12351635, PMID:1995643, PMID:2673121
  Cofactors: Mg(2+), Zn(2+)
  Regulation: Stimulated by the activator protein Act which requires the presence of magnesium ions. Inhibited by 1,10-phenanthroline.
  Location: Cytoplasm
  Function: Catalyzes the oxidation of methanol to yield formaldehyde. It possesses a NADH-dependent formaldehyde reductase activity and cannot use NADP.
  Evidence for the pathway: curator inference
